MNXR203352: reaction in the MetaNetX namespace

Reaction: AH2 + 2 S-adenosyl-L-methionine = 2 5'-deoxyadenosin-5'-yl radical + A + 2 L-methionine
Not balanced or not checked.

The same reaction in each source database:
- Rhea 81411: AH2 + 2 S-adenosyl-L-methionine = 2 5'-deoxyadenosin-5'-yl radical + 2 L-methionine + A + 2 H(+)
